Organism: Bos taurus
Type: enzyme
General function: Involved in sequence-specific DNA binding

## Associated metabolites
Progesterone

Protein: Progesterone receptor (gene PGR, UniProt Q690N0, BMDBP01627)